MNXR163647: [SoxY protein]-S-(2-sulfodisulfanyl)-L-cysteine sulfohydrolase

Reaction: H(+) (MNXM1) + sulfate (MNXM58) + an S-disulfanyl-L-cysteine residue (MNXM742280) = an S-(2-sulfodisulfanyl)-L-cysteine residue (MNXM742383) + H2O (WATER)
Mass and charge balanced.
EC numbers: 3.1.6.20 (S-sulfosulfanyl-L-cysteine sulfohydrolase)

The same reaction in each source database:
- KEGG R12097 ([SoxY protein]-S-(2-sulfodisulfanyl)-L-cysteine sulfohydrolase): [SoxY protein]-S-(2-sulfodisulfanyl)-L-cysteine + H2O <=> [SoxY protein]-S-disulfanyl-L-cysteine + Sulfate
- MetaCyc RXN-18797: a [SoxY protein]-S-(2-sulfodisulfanyl)-L-cysteine + H2O => a [SoxY protein]-S-disulfanyl-L-cysteine + sulfate + 2 H+
- ModelSEED rxn47973: H2O + SoxY-Thiocysteine-S-Sulfate = Sulfate + H+ + SoxY-S-S-Thiocysteine
